Relations of Homo sapiens STK26 in Comparative Toxicogenomics Database, through Pathway Commons
This database curates links between chemicals and genes. Its gene-to-gene pairs are inferred by rule, often only because both genes are linked to the same chemical, so the cited papers may not show a direct effect.

STK26 has its expression controlled by FGF2 [PMID 37664457]; NOG [PMID 27188386].
STK26 is affected by 17beta-estradiol [PMID 16514628]; 2,2',4,4'-Tetrabromodiphenyl ether [PMID 31675489]; 3,3',5,5'-tetrabromobisphenol A [PMID 31675489]; Cuprizon [PMID 34122009]; FR900359 [PMID 37730182]; Gold [PMID 25523186]; S-(1,2-dichlorovinyl)-L-cysteine [PMID 35811015]; Zinc deficiency [PMID 22171008]; afimoxifene [PMID 16514628]; all-trans-retinoic acid [PMID 33167477]; benzo[a]pyrene [PMID 27901495]; benzo[a]pyrene diol epoxide I [PMID 20018196]; bisphenol A [PMID 31675489]; cadmium atom [PMID 24376830]; cadmium sulfate [PMID 18654764]; calcitriol [PMID 26485663]; cannabidiol [PMID 34122009]; carbamazepine [PMID 25979313]; chromium atom [PMID 21437242]; cobalt dichloride [PMID 18654764, 19320972]; copper(II) sulfate [PMID 19549813]; coumarin [PMID 35688186]; cyclosporin A [PMID 27989131]; dorsomorphin [PMID 27188386]; fulvestrant [PMID 16514628].
STK26 is affected by glycidyl methacrylate [PMID 36641056]; isobutanol [PMID 29432896]; ivermectin [PMID 32959892]; lead(II) chloride [PMID 18654764]; lipopolysaccharide [PMID 35811015]; methylmercury chloride [PMID 26272509, 27188386]; paracetamol [PMID 21420995]; quercetin [PMID 21632981, 35688186]; raloxifene hydrochloride [PMID 16514628]; sodium tungstate [PMID 26164860]; sunitinib [PMID 31533062]; triclosan [PMID 30510588]; tris(2-butoxyethyl) phosphate [PMID 29024780]; valproic acid [PMID 29154799]; vorinostat [PMID 27188386].